One lipid class (a kind of N-(fatty acyl)-amine), from SwissLipids.
SMILES: *C(NCCS([O-])(=O)=O)=O

The entry described above is N-fatty acyl-taurine.